MNXR200862: reaction in the MetaNetX namespace

Reaction: L-glutamyl-[protein] (MNXM1089969) + glycine (MNXM29) + ATP (MNXM3) = glycyl-L-glutamyl-[protein] (MNXM1563227) + ADP (MNXM40333) + phosphate (MNXM9)
Not balanced or not checked.

The same reaction in each source database:
- Rhea 67180: L-glutamyl-[protein] + glycine + ATP = glycyl-L-glutamyl-[protein] + ADP + phosphate + H(+)
